3'-phosphoadenylylsulfate:cortisol 21-sulfotransferase
KEGG reaction R02839

Equation
3'-Phosphoadenylyl sulfate + Cortisol <=> Adenosine 3',5'-bisphosphate + Cortisol 21-sulfate

Compounds
* 3'-Phosphoadenylyl sulfate (C00053, C10H15N5O13P2S)
* Adenosine 3',5'-bisphosphate (C00054, C10H15N5O10P2)
* Cortisol (C00735, C21H30O5)
* Cortisol 21-sulfate (C02822, C21H30O8S)

Substrate-product pairs
* 3'-Phosphoadenylyl sulfate / Adenosine 3',5'-bisphosphate (RC00007)
* Cortisol / Cortisol 21-sulfate (RC00134)

Enzymes
* cortisol sulfotransferase (EC 2.8.2.18)

Cross-references
* RHEA: 11887
